SLC8A2: pathway-derived functional interactions
Reactome functional interaction network. Organism: Homo sapiens.

SLC8A2 is acted on by [activation] SRI.
SLC8A2 is acted on by [expression control] EP300, REST.
SLC8A2 is functionally linked, without direction, to [same reaction] CALM3.